# GSK3A (glycogen synthase kinase 3 alpha)

Organism: Homo sapiens
Source: PhosphoSitePlus regulatory sites

Modified sites with a known effect (2):
- S21 phosphorylation: SGRARTSsFAEPGGG | function: protein degradation; ubiquitination; enzymatic activity, inhibited | process: carcinogenesis, induced; cell growth, induced; apoptosis, induced; apoptosis, inhibited | PMID 11035810; 11520785; 11956225; 18701488; 21530327; 21868755; 24879152; 25714023; 37495110
- Y279 phosphorylation: RGEPNVSyICSRYYR | domain Pkinase | function: enzymatic activity, induced | process: apoptosis, altered | PMID 18701488

Protein type: EC 2.7.11.1; EC 2.7.11.26; KINASE; Kinase, protein; Protein kinase, CMGC; Protein kinase, Ser/Thr (non-receptor)
UniProt: P49840
